Ligand: biricodar
Type: synthetic organic

Targets:
1. ABCB1 [ABCB1] (inhibitor, inhibition; pIC50 5.3; human; PMID 11844674)
2. ABCC1 [ABCC1] (inhibitor, inhibition; pIC50 5.3; human; PMID 11844674)